Apoc1: innate immunity interactions
Curated in InnateDB. Organism: Mus musculus.

- Foxa1 physically associates with Apoc1 promoter (physical association; Apoc1 DNA). chromatin immunoprecipitation assay, hepatoma cell line, PMID 14521963